sucrose alpha-glucohydrolase
KEGG reaction R00802

Equation:
Sucrose + H2O <=> beta-D-Fructose + alpha-D-Glucose

Compounds:
* H2O (C00001, H2O)
* Sucrose (C00089, C12H22O11)
* alpha-D-Glucose (C00267, C6H12O6)
* beta-D-Fructose (C02336, C6H12O6)

Substrate-product pairs:
* Sucrose / beta-D-Fructose (RC00028)
* Sucrose / alpha-D-Glucose (RC00077)

Enzymes:
* alpha-glucosidase (EC 3.2.1.20)
* beta-fructofuranosidase (EC 3.2.1.26)
* sucrose alpha-glucosidase (EC 3.2.1.48)

Orthologs:
* alpha-glucosidase (malZ, K01187): Arabidopsis AT5G11720; E. coli malZ
* beta-fructofuranosidase (INV, sacA, K01193): budding yeast SUC2; Arabidopsis ATBETAFRUCT4, FRUCT5, AT1G62660, cwINV4, CWINV5, ATBFRUCT1, CWINV2, cwINV6
* sucrase-isomaltase (SI, K01203): human SI
* maltase-glucoamylase (MGAM, K12047): human MGAM, MGAM2
* lysosomal alpha-glucosidase (GAA, K12316): human GAA
* neutral alpha-glucosidase C (GANC, K12317): human GANC
* sulfoquinovosidase (yihQ, K15922): E. coli yihQ

Comment:
* Same as: R06088

Cross-references:
* RHEA: 33798
